# (GalNAc)3 (GlcNAc)5 (LFuc)4 (Man)3 (Tyv)3 (Asn)1
KEGG glycan G04728

Properties
- Mass: 3087 (Asn)
- Composition: (GalNAc)3 (GlcNAc)5 (LFuc)4 (Man)3 (Tyv)3 (Asn)1

Cross-references
- CCSD
- GlyTouCan: G58577GK
- JCGGDB: JCGG-STR030177
